Reaction: 3-oxooctanoyl-CoA + CoA = acetyl-CoA + 3-oxohexanoyl-CoA
Not balanced or not checked.
Compounds:
- 3-oxooctanoyl-CoA (MNXM1093448; chebi:62619), C29H44N7O18P3S, charge -4, SMILES CCCCCC(=O)CC(=O)SCCNC(=O)CCNC(=O)[C@H](O)C(C)(C)COP(=O)([O-])OP(=O)([O-])OC[C@H]1O[C@@H](N2C=NC3=C2N=CN=C3N)[C@H](O)[C@@H]1OP(=O)([O-])[O-]
- CoA (MNXM727276; chebi:57287), C21H32N7O16P3S, charge -4, SMILES CC(C)(COP(=O)([O-])OP(=O)([O-])OC[C@H]1O[C@@H](N2C=NC3=C2N=CN=C3N)[C@H](O)[C@@H]1OP(=O)([O-])[O-])[C@@H](O)C(=O)NCCC(=O)NCCS
- acetyl-CoA (MNXM1104266; chebi:57288), C23H34N7O17P3S, charge -4, SMILES CC(=O)SCCNC(=O)CCNC(=O)[C@H](O)C(C)(C)COP(=O)([O-])OP(=O)([O-])OC[C@H]1O[C@@H](N2C=NC3=C2N=CN=C3N)[C@H](O)[C@@H]1OP(=O)([O-])[O-]
- 3-oxohexanoyl-CoA (MNXM1104699; chebi:62418), C27H40N7O18P3S, charge -4, SMILES CCCC(=O)CC(=O)SCCNC(=O)CCNC(=O)[C@H](O)C(C)(C)COP(=O)([O-])OP(=O)([O-])OC[C@H]1O[C@@H](N2C=NC3=C2N=CN=C3N)[C@H](O)[C@@H]1OP(=O)([O-])[O-]

The same reaction in each source database:
- SABIO-RK: Coenzyme A + 3-Oxooctanoyl-CoA = Acetyl-CoA + 3-Oxohexanoyl-CoA

Names: acetyl-CoA C-acyltransferase
EC numbers: 2.3.1.16 (acetyl-CoA C-acyltransferase)
Source identifiers: SABIO-RK 12915
MetaNetX MNXR131593
